RHEA:53720: N-acetylmuramate 1-kinase

Enzyme classification: EC 2.7.1.221, N-acetylmuramate 1-kinase
Equation: N-acetyl-D-muramate + ATP = N-acetyl-alpha-D-muramate 1-phosphate + ADP + H(+)
Left side:
- N-acetyl-D-muramate [2-acetamido-3-O-[(1R)-1-carboxylatoethyl]-2-deoxy-D-glucopyranose]: CHEBI:28881; formula C11H18NO8, charge -1; SMILES CC(=O)N[C@H]1C(O)O[C@H](CO)[C@@H](O)[C@@H]1O[C@H](C)C(=O)[O-]
- ATP [ATP(4−)]: CHEBI:30616; formula C10H12N5O13P3, charge -4; SMILES Nc1ncnc2c1ncn2[C@@H]1O[C@H](COP(=O)([O-])OP(=O)([O-])OP(=O)([O-])[O-])[C@@H](O)[C@H]1O
Right side:
- N-acetyl-alpha-D-muramate 1-phosphate [N-acetyl-α-D-muramate 1-phosphate(3−)]: CHEBI:137594; formula C11H17NO11P, charge -3; SMILES CC(=O)N[C@H]1[C@@H](OP(=O)([O-])[O-])O[C@H](CO)[C@@H](O)[C@@H]1O[C@H](C)C(=O)[O-]
- ADP [ADP(3−)]: CHEBI:456216; formula C10H12N5O10P2, charge -3; SMILES Nc1ncnc2c1ncn2[C@@H]1O[C@H](COP(=O)([O-])OP(=O)([O-])[O-])[C@@H](O)[C@H]1O
- H(+) [hydron]: CHEBI:15378; formula H, charge 1; SMILES [H+]
Reaction SMILES (left to right): CC(=O)N[C@H]1C(O)O[C@H](CO)[C@@H](O)[C@@H]1O[C@H](C)C(=O)[O-].NC1=NC=NC2=C1N=CN2[C@@H]1O[C@H](COP(=O)([O-])OP(=O)([O-])OP(=O)([O-])[O-])[C@@H](O)[C@H]1O>>CC(=O)N[C@H]1[C@@H](OP(=O)([O-])[O-])O[C@H](CO)[C@@H](O)[C@@H]1O[C@H](C)C(=O)[O-].NC1=NC=NC2=C1N=CN2[C@@H]1O[C@H](COP(=O)([O-])OP(=O)([O-])[O-])[C@@H](O)[C@H]1O.[H+]
Status: approved, chemically balanced.
Cross-references: MetaCyc RXN-18660; KEGG R11024

Enzymes curated in Swiss-Prot (4 proteins, 4 organisms):
- Pseudomonas putida (strain ATCC 47054 / DSM 6125 / CFBP 8728 / NCIMB 11950 / KT2440): amgK, N-acetylmuramate/N-acetylglucosamine kinase (Q88QT3; experimental; PMID:23831760)
- Caulobacter vibrioides (strain ATCC 19089 / CIP 103742 / CB 15) (Caulobacter crescentus): amgK, N-acetylmuramate/N-acetylglucosamine kinase (Q9A2M2; by similarity)
- Neisseria meningitidis serogroup B (strain ATCC BAA-335 / MC58): amgK, N-acetylmuramate/N-acetylglucosamine kinase (Q9K188; by similarity)
- Pseudomonas aeruginosa (strain ATCC 15692 / DSM 22644 / CIP 104116 / JCM 14847 / LMG 12228 / 1C / PRS 101 / PAO1): amgK, N-acetylmuramate/N-acetylglucosamine kinase (Q9I5U1; by similarity)

Literature: PMID:23831760
